benzil
Mus musculus, Comparative Toxicogenomics Database, MeSH C006697

Benzil results in decreased activity of protein:
- Ephx2 (PMID 3621371)
